Possible Homo sapiens genes, matched automatically to the figure's text: IGF1, INS, EGF, INSR, EGFR, GRB2, MST1, PTEN, SMAD4, NLK, SMAD3, SKP2, MDM2, CDK2, USP7, FOXG1, CCNG2, BNIP3, KLF2, RAG2, RAG1, ATG12, ATM, IL7R

Caption: Differentially expressed genes are found in the insulin-signaling part of the FOXO signaling pathway. The KEGG pathway for FOXO signaling is shown, with genes highlighted in red if they were differentially expressed between winged- and wingless-destined embryos of either stage. Genes shown in blue are known to be present in the pea aphid genome.
Paper: Expression profiling of winged and wingless destined pea aphid embryos implicates insulin/insulin growth factor signaling in morph differences. Mary E. Grantham, et al. Evol Dev. ;22(3):257-268. PMC7196481, F3
Pathway figure: Expression profiling of winged and wingless destined pea aphid embryos implicates insulin/insulin growth factor signaling in morph differences
